Lysozyme C, intestinal isozyme (UniProt Q6B410, BMDBP00705)

Organism: Bos taurus
Type: enzyme
EC: 3.2.1.17
General function: Involved in lysozyme activity
Specific function: Lysozymes have primarily a bacteriolytic function; those in tissues and body fluids are associated with the monocyte-macrophage system and enhance the activity of immunoagents.

Associated metabolites:
N-Acetyl-D-glucosamine; Chitin